MNXR170184: reaction in the MetaNetX namespace

Reaction: (14S,15R)-epoxy-(5Z,8Z,11Z)-eicosatrienoate (MNXM33393) + H2O (WATER) = (14R,15R)-dihydroxy-(5Z,8Z,11Z)-eicosatrienoate (MNXM745382)
Mass and charge balanced.
Compounds:
- (14S,15R)-epoxy-(5Z,8Z,11Z)-eicosatrienoate (MNXM33393; chebi:131964), C20H31O3, charge -1, SMILES CCCCC[C@H]1O[C@H]1C/C=C\C/C=C\C/C=C\CCCC(=O)[O-]
- H2O (WATER; mnx:WATER), H2O, charge 0, SMILES [H]O[H]
- (14R,15R)-dihydroxy-(5Z,8Z,11Z)-eicosatrienoate (MNXM745382; chebi:138003), C20H33O4, charge -1, SMILES CCCCC[C@@H](O)[C@H](O)C/C=C\C/C=C\C/C=C\CCCC(=O)[O-]

The same reaction in each source database:
- Rhea 53992: (14S,15R)-epoxy-(5Z,8Z,11Z)-eicosatrienoate + H2O = (14R,15R)-dihydroxy-(5Z,8Z,11Z)-eicosatrienoate
